COL5A3: pathway-derived functional interactions
Reactome functional interaction network. Organism: Homo sapiens.

COL5A3 acts on [catalysis, same complex] FYN.
COL5A3 is acted on by [activation, catalysis] PCOLCE.
COL5A3 is acted on by [activation] PCOLCE2.
COL5A3 is acted on by [catalysis, same complex, shared input] PTK2, PTK2B.
COL5A3 is acted on by [catalysis] ADAMTS14, ADAMTS2, ADAMTS3, BMP1, CRTAP, P3H1, PPIB, TLL1.
COL5A3 is functionally linked, without direction, to [same complex, shared input] ACTB, ACTBL2, ACTG1, ACTN1, ACTN2, ACTN4, CAV1, COL5A1, COL5A2, DMBT1, FLNA, FLNB, ITGA1, ITGA10, ITGA11, ITGA2, ITGA2B, ITGA3, ITGA4, ITGA5, ITGA6, ITGA7, ITGA8, ITGA9, ITGAD, ITGAE, ITGAL, ITGAM, ITGAV, ITGAX, ITGB1, ITGB2, ITGB4, ITGB5, ITGB6, ITGB7, ITGB8, ITGBL1, SERPINH1, VCL.
COL5A3 is functionally linked, without direction, to [same complex] FN1, LAMA1, LAMA2, LAMA3, LAMA4, LAMA5, LAMB1, LAMB2, LAMB3, LAMB4, LAMC1, LAMC2, LAMC3, NTN4.
COL5A3 is functionally linked, without direction, to [shared input] LIMS1, PARVA, PARVB.